A glycan

## Properties
* Mass: 1268
* Composition: (Gal)2 (GalNAc)1 (GlcA)1 (L4-en-thrHexA)1 (Xyl)1 (S)3

Name of this glycan: (Gal)2 (GalNAc)1 (GlcA)1 (L4-en-thrHexA)1 (Xyl)1 (S)3
KEGG glycan G05151

## Cross-references
* CCSD
* GlyTouCan: G62638YB
* JCGGDB: JCGG-STR011461
